Allopurinol
Canis lupus familiaris, Comparative Toxicogenomics Database, MeSH D000493

Allopurinol affects the expression of mRNA:
- PLN, SLC8A1 (PMID 17071724)

Allopurinol affects the expression of protein:
- PLN, SLC8A1 (PMID 17071724)

Allopurinol affects the expression of protein modified form:
- PLN (PMID 17071724)
